Schematic and simplified diagram of some salient features of AHR signalling pathways Black solid arrows depict the canonical pathway, dashed arrows alternative pathways, and the red solid arrow an example of their intersection
Risk for animal and human health related to the presence of dioxins and dioxin‐like PCBs in feed and food. , et al. EFSA J. 2018 Nov;16(11):e05333. PMC7009407, F7

A schematic and simplified diagram of some salient features of AHR signalling pathways Black solid arrows depict the canonical pathway, dashed arrows alternative pathways, and the red solid arrow an example of their intersection. The blue bar represents AHR, pink bar ARNT, green bar AIP, brown bars a dimer of HSP90, and the red dot p23 (Modified from Lindén et al., ).ER: oestrogen receptor; CaMK: Ca2+/calmodulin‐dependent kinase; Cox2: cyclooxygenase 2; APP: acute‐phase protein; DME: drug‐metabolising enzyme. See text for details

Automatic matches of the figure's words to Homo sapiens gene names (unchecked): CTNNB1, MT-CO2, APP, AHRR
